Pathway figure: Hepatic glucose metabolic pathway during pregnancy
Paper: Maternal nutrient metabolism in the liver during pregnancy. Hongxu Fang, et al. Front Endocrinol (Lausanne). 2024;15(NA). PMC10987773, F3
Possible Homo sapiens genes, matched automatically to the figure's text: SLC2A2, INSR, IRS1, AKT2, ANGPTL4, SLC2A4

Caption: Hepatic glucose metabolic pathway during pregnancy. Pregnancy induces insulin resistance, and solute carrier family 2 member 2 (SLC2A2) mediates facilitated bidirectional glucose transport between portal vein and hepatocytes. During pregnancy, the increase in endogenous hepatic glucose production enhances the production of glucose-6-phosphatase (G6Pase), and 5’-prime-AMP-activated protein kinase (AMPK), angiopoietin like 4 (ANGPTL4) and glucokinase (GCK), which are involved in glucose homeostasis. In addition, there is an upregulation of cAMP-dependent protein kinase A (PAK), which inhibits the activity of glycogen synthesis. The glucose level increases in the liver, which reduces the activity of protein tyrosine kinase (PTK) by downregulating activity of insulin receptor (INSR). Furthermore, the phosphorylation of insulin receptor substrate 1 (IRS1) and phosphatidylinositol 3-kinase (PI3K) is inhibited, which downregulates the activity of AKT serine/threonine kinase 2 (AKT2), and reduces the ability of solute carrier family 2 member 4 (SLC2A4) transporter, resulting in a decrease in glycogen synthesis
